A compound

Properties
- Formula: C21H20O13
- Exact mass: 480.0904
- Mol weight: 480.37

Classification
- Lipids > PK  Polyketides > PK12 Flavonoids > PK1211 Flavones and Flavonols
- Glycosides > O-glycosides > Flavonoid glycosides > Flavones and flavonols

This compound is Gossypetin 8-O-glucoside.
KEGG compound C10051
Also called: Gossypin

Cross-references
- CAS: 652-78-8
- PubChem: 12237
- LIPIDMAPS: LMPK12113198
- KNApSAcK: C00005690
- PDB-CCD: R7O[PDBj]
- NIKKAJI: J94.552H
